Exemplary Ca2+ signaling microdomains
Thirty years of Ca2+ spark research: digital principle of cell signaling unveiled. Fujian Lu, et al. Biophys Rep. 2024 Oct 31;10(5). PMC11554578, F2

Exemplary Ca2+ signaling microdomains. Cartoon illustration of various microdomains featured in different types of cells, all being artificially integrated in a hypothetical single cell. (1) Cardiac dyad. Single LTCC openings generate Ca2+ sparklets to activate a RYR2 Ca2+ nanospark in the cleft and a Ca2+ spark of 2 μm diameter in the surrounding space, as well as a Ca2+ blink in the connected ER/SR cistern. (2) Skeletal muscle triad (half structure illustrated). Arrayed RYR1 is mechanically gated by DHPR acting as the voltage sensor to initiate SR Ca2+ release, which, in turn, may activate nearby RYR3/β array via the CICR mechanism. (3) Subsurface cistern, to support subsurface sparks seen in smooth muscle cells and DRG neurons. (4) Clustered Orai1 and STIM1 forming an elemental unit for SOCE. Its digital operation gives rise to Ca2+ glows which morphology and kinetics are shaped by membranous structures like invadopodia. (5) Multimodal Ca2+ signaling microdomain. In human lung fibroblasts, Ca2+ flickers arise from both TRPM7 Ca2+ influx, sensing mechanical signals, and IP3R Ca2+ release, sensing chemotactic signal mediated by platelet-derived growth factor receptor (PDGFR) signaling pathway, and dynamically regulate the assembly and disassembly of cytoskeletal filaments, and thereby steer the direction of cell migration. (6) Mitochondria-associated membranes (MAMs), the contact sites between mitochondria and ER, are a central hub for Ca2+ signaling, apoptosis, autophagy and lipid biosynthesis. (7) ER surface Ca2+ microdomains, sites of phase separation of protein complex for specification of autophagosome initiation. (8) Perinuclear Ca2+ waves from the ER in the nuclear envelope, with high Ca2+ passing through the nuclear pores. (9) Golgi Ca2+ microdomain

Possible Homo sapiens genes, matched automatically to the figure's text: RYR2, RYR3, ORAI1, TRPM7, RYR1, STIM1, VDAC1
